CDK5RAP2: innate immunity interactions
Curated in InnateDB. Organism: Homo sapiens.

- SUZ12 interacts with CDK5RAP2 (physical association). anti bait coimmunoprecipitation, epithelial cell, prostate gland, PMID 24457600; affinity chromatography technology, PMID 24457600